Regulon: Glycine regulon
Organism: Streptococcus uberis 0140J
Source: RegPrecise 3
Regulator type: RNA regulatory element
Size: 1 genes in 1 operons
Method: comparative genomics reconstruction; positions are relative to the first gene's start codon
Biological process: Glycine metabolism
Effector: Glycine
Regulator family: RF00504
Regulog: Glycine - Streptococcaceae

Regulated operons:
Operon glyP
  Element: GATACCACACAGGAG... at -291 (score 25.4); GACGGACTTCTGGAG... at -211 (score 66.9)
  glyP (SUB0988): Sodium/glycine symporter GlyP
